Aminoacyl-tRNA biosynthesis in Corynebacterium striatum
Subsystem of iCstr1197FB23 (BioModels MODEL2304270003), a genome-scale metabolic model of Corynebacterium striatum. It holds 1 reaction and 2 genes.

- ATP + L-Glutamate + TRNA (Glu) -> AMP + L-Glutamyl-tRNA(Glu) + Diphosphate in the default. Glutamyl-tRNA synthetase (EC 6.1.1.17, 6.1.1.24), encoded by I6J27_10200 or I6J27_02170.